# acetyl-CoA:3-phosphonopyruvate C-acetyltransferase
KEGG reaction R11708

[Equation]
Acetyl-CoA + H2O + 3-Phosphonopyruvate <=> (R)-2-(Phosphonomethyl)malate + CoA

[Compounds]
H2O (C00001, H2O)
CoA (C00010, C21H36N7O16P3S)
Acetyl-CoA (C00024, C23H38N7O17P3S)
3-Phosphonopyruvate (C02798, C3H5O6P)
(R)-2-(Phosphonomethyl)malate (C21613, C5H9O8P)

[Substrate-product pairs]
CoA / Acetyl-CoA (RC00004)
3-Phosphonopyruvate / (R)-2-(Phosphonomethyl)malate (RC00067)

[Pathways]
Phosphonate and phosphinate metabolism (map00440)

[Enzymes]
2-phosphonomethylmalate synthase (EC 2.3.3.19)

[Orthologs]
2-phosphonomethylmalate synthase (frbC, K21934)

[Cross-references]
RHEA: 52147
